Ortholog: C-C motif chemokine 26
KEGG ortholog K21096
Symbol: CCL26

Pathways:
Cytokine-cytokine receptor interaction (map04060)
Viral protein interaction with cytokine and cytokine receptor (map04061)
Chemokine signaling pathway (map04062)

Functional classification:
KEGG Orthology (KO) > Brite Hierarchies > Protein families: signaling and cellular processes > Cytokines and neuropeptides
Cytokines and neuropeptides > Cytokines > Chemokines

Genes in model organisms:
Homo sapiens (human): CCL26
Mus musculus (house mouse): Ccl26
Rattus norvegicus (rat): Ccl26

References:
Guo RF et al. Molecular cloning and characterization of a novel human CC chemokine, SCYA26. Genomics 58:313-7 (1999) doi:10.1006/geno.1999.5837
